Organisms with evidence: Glycine max
Source: PlantCyc 17.0

Steps:
1. D-glucopyranose + ATP => D-glucopyranose 6-phosphate + ADP + H+ (EC 2.7.1.1, 2.7.1.2)
   enzyme: glucokinase [Arabidopsis thaliana], encoded by AT1G50460, AT3G20040, AT4G37840
   enzyme: glucokinase//fructokinase [Arabidopsis thaliana], encoded by AT1G47840
   enzyme: hexokinase [Arabidopsis thaliana], encoded by HXK1 (AT4G29130); evidence: PMID 10402427, 9014361, 16376570. Note: The Arabidopsis thaliana gene HXK1 was selected for its ability to complement the phenotype of the hxk1 hxk2 yeast double mutant, which completely lacks hexokinase (HXK) activity. The gene allowed the recombinant yeast strains to grown on media supplemented with fructose. In spite of their ability to confer fructose utilization to the recombinant yeast, the enzyme encoded by this gene is unlikely to be a fructokinase as it is able to phosphorylate glucose (data not shown ). However, a later study showed that the enzyme was indeed able to catalyze the phosphorylation of both glucose and fructose, although the enzyme shows a definite preference for the former.
   enzyme: hexokinase [Nicotiana tabacum], encoded by Hxk2; evidence: PMID 15670855. Note: A cDNA was isolated from a cDNA library of Nicotiana tabacum leaves. The protein was shown to be targeted to the stroma of tobacco chloroplasts in in vitro assays. The protein is processed from a precursor size of 55 kDa to a mature size of 52 kDa. The gene, placed under control of the constitutive 35S CaMV promoter, was transformed into tobacco plants where it was shown to lead to up to sixfold increase in hexokinase activity. The enzyme activity was tested for its substrate specificity. The enzyme was shown to be able to catalyze the phosphorylation of glucose, fructose and mannose.
   enzyme: hexokinase [Arabidopsis thaliana], encoded by HXK2 (AT2G19860); evidence: PMID 9014361, 10402427. Note: The Arabidopsis thaliana gene HXK2 was selected for its ability to complement the phenotype of the hxk1 hxk2 yeast double mutant, which completely lacks hexokinase (HXK) activity. The gene allowed the recombinant yeast strains to grown on media supplemented with fructose. In spite of their ability to confer fructose utilization to the recombinant yeast, the enzyme encoded by this gene is unlikely to be a fructokinase as it is able to phosphorylate glucose (data not shown in ). A later study showed that its paralog hexokinase//glucokinase//fructokinase was indeed able to catalyze the phosphorylation of both glucose and fructose, although the enzyme shows a definite preference for the former. This, however, has not been demonstrated for the enzyme encoded by HXK2.
2. D-glucopyranose 6-phosphate <=> α-D-glucopyranose 1-phosphate (EC 5.4.2.2)
   enzyme: α-phosphoglucomutase [Solanum tuberosum], gene not recorded; located in plastid; evidence: PMID 10929100. Note: Both cytosolic and plastidic isoforms of phosphoglucomutase are detected in the potato tuber. The cytosolic isoform accounts for about 55% of the total phosphoglucomutase activity, and the plastidic isoform accounts for the remaining 45%. Antisense blocking of the plastidic isoform caused significant reduction of tuber starch accumulation. It indicates that the plastidic phosphoglucomutase is important for amyloplast starch biosynthesis and that glucose-6-phosphate is its major precursor.
   enzyme: phosphoglucomutase [Arabidopsis thaliana], encoded by PGM (AT5G51820)
3. H+ + α-D-glucopyranose 1-phosphate + GTP => GDP-α-D-glucose + pyrophosphate (EC 2.7.7.34)
   no enzyme is linked to this step in the database

Genes (8): AT1G50460, AT1G47840, HXK1, Hxk2, AT3G20040, HXK2, AT4G37840, PGM

The pathway described above is: GDP-α-D-glucose biosynthesis

Identifier: PWY-5661
Pathway class: GDP-sugar Biosynthesis
References: PMID 16668977, 16667649, 11082198, 13876631, 6034677, 7688733

Summary:
About 50 different nucleoside diphosphate sugars have been isolated, and many of these have been shown to be intermediates in the biosynthesis of various types of complex carbohydrates [PMID 11082198]. These substances and the enzymes involved in their synthesis, i.e., the nueleoside diphosphate sugar pyrophosphorylases, have been found in many organisms, including microorganisms, plants and animals [PMID 6034677, 4880218, 4891956]. The biological synthesis of GDP-α-D-glucose was first described in 1961 in bovine mammary gland [PMID 13876631]. The authors found that it was synthesized from GTP and α-D-glucose 1-phosphate by the enzyme glucose-1-phosphate guanylyltransferase, which they partially purified. A similar enzyme was partially purified from human mast cell tumors [PMID 6034677]. That enzyme also had GDP-D-mannose pyrophosphorylase activity. Surprisingly, no further work has focused on this enzyme since the 1967 publication. A dimeric GDP-D-mannose pyrophosphorylase (EC 2.7.7.13) has been purified from pig liver, and was shown to have higher activity with GDP-α-D-glucose (assayed in the reverse direction) than with GDP-α-D-mannose [PMID 7688733]. The purified small subunit from that enzyme was able to catalyze the GDP-D-mannose pyrophosphorylase activity on its own, but had no activity with α-D-glucose 1-phosphate, prompting the authors to suggest that the (uncharacterized) large subunit may be responsible for the GDP-D-glucose pyrophosphorylase activity. This hypothesis has not been tested yet [PMID 11082198].
